Pathway figure: Schematic representation of the nuclear factor erythroid 2-related factor 2 (Nrf2)/antioxidant responsive element (ARE) pathway and ARE-induced gene expression
Paper: Oxidative Damage in Clinical Ischemia/Reperfusion Injury: A Reappraisal. Dorottya K. de Vries, et al. Antioxid Redox Signal. 2013 Aug 20;19(6):535-545. PMC3717197, F5
Possible Homo sapiens genes, matched automatically to the figure's text: NFE2L2, HMOX1, GSTA2

Caption: Schematic representation of the nuclear factor erythroid 2-related factor 2 (Nrf2)/antioxidant responsive element (ARE) pathway and ARE-induced gene expression. Environmental stress exerts oxidative stress on cells through production of reactive oxygen and nitrogen species (RONS). The oxidative stress response is largely coordinated by a transcription factor, Nrf2. Under homeostatic conditions, there is only an inactive minimal basal level of Nrf2-directed gene expression under tight control of the protein Keap 1. RONS lead to the activation of mitogen-activated protein kinases (MAPK, ERK, p38), protein kinase C (PKC), phosphatidylinositol 3 kinase (PI3K), and others, which phosphorylate Keap1 and Nrf2. The Keap1-Nrf2 complex is then disrupted and the transcriptionally active Nrf2 is translocated to the nucleus where it binds to AREs in association with Maf proteins. This results in an increase of the transcriptional expression of Nrf2-inducible genes such as those encoding heme oxygenase-1 (HMOX1), NAD(P)H quinone oxidoreductase (NQO1), and glutathione-S-transferase A2 (GSTA2). Together, these proteins scavenge RONS and limit oxidative damage.
